Relations of Homo sapiens TICRR in Comparative Toxicogenomics Database, through Pathway Commons

TICRR is affected by (-)-demecolcine [PMID 23649840]; Copper [PMID 20971185]; Dasatinib [PMID 20579391]; Delta(9)-tetrahydrocannabinol [PMID 29691375]; Enterolactone [PMID 19167446]; FR900359 [PMID 37730182]; acrolein [PMID 32699268]; aflatoxin B1 [PMID 22100608]; all-trans-retinoic acid [PMID 33167477]; alpha-pinene [PMID 32699268]; benzo[a]pyrene [PMID 27901495, 32234424]; bisphenol A [PMID 25181051, 29275510]; butanal [PMID 26079696]; caffeine [PMID 35688186]; calcitriol [PMID 21592394]; copper(II) sulfate [PMID 19549813]; coumarin [PMID 35688186]; coumestrol [PMID 19167446]; crotonaldehyde [PMID 20471460]; dicrotophos [PMID 28302478]; dioxygen [PMID 26516004]; leflunomide [PMID 28988120]; ozone [PMID 32699268]; paracetamol [PMID 22230336, 33387578]; perfluorononanoic acid [PMID 32588087].
TICRR is affected by perfluorooctanoic acid [PMID 36326898]; propanal [PMID 26079696]; silicon dioxide [PMID 23806026]; sodium arsenite [PMID 29301061, 34032870, 37682722]; sunitinib [PMID 31533062]; tebuconazole [PMID 30458266]; temozolomide [PMID 31758290]; testosterone [PMID 21592394]; thapsigargin [PMID 22378314]; tunicamycin [PMID 22378314]; valproic acid [PMID 28001369]; volatile organic compound [PMID 32699268].